Reaction: H(+) (MNXM1) + tetrahydrogeranylgeranyl diphosphate (MNXM5946) + NADPH (MNXM738702) = NADP(+) (MNXM5) + phytyl diphosphate (MNXM741281)
Mass and charge balanced.

The same reaction in each source database:
- KEGG: Tetrahydrogeranylgeranyl diphosphate + NADPH + H+ <=> Phytyl diphosphate + NADP+
- MetaCyc: phytyl diphosphate + NADP+ <= tetrahydrogeranylgeranyl diphosphate + NADPH + H+
- ModelSEED: NADPH + H+ + Tetrahydrogeranylgeranyl diphosphate = NADP + Phytyl diphosphate

Names: phytyl-diphosphate:NADP+ oxidoreductase; R08756; RXN-7660.d
EC numbers: 1.3.1.-
Source identifiers: KEGG R08756, MetaCyc RXN-7660, ModelSEED rxn14261, ModelSEED rxn24356
MetaNetX MNXR112255
